MSANTD2 (chromosome 11 open reading frame 61)
Signalling relations curated in SPIKE. Organism: Homo sapiens.

Interacts with: STRN4 (Y2H) [PMID 16169070, 17145710]